Lysine demethylases
Organism: Homo sapiens
Source: HGNC, mainclass

Members (25):
1. JMJD1C, KDM1A, KDM1B, KDM2A, KDM2B, KDM3A, KDM3B, KDM4A, KDM4B, KDM4C, KDM4D, KDM4E, KDM4F, KDM5A, KDM5B, KDM5C, KDM5D, KDM6A, KDM6B, KDM7A, KDM8, PHF2, PHF8, RSBN1, UTY